Reaction: UDP-D-galactose + 1-Benzyl-alpha-L-fucoside <-> UDP + alpha-D-Galactosyl-1,3-alpha-L-fucosyl-1-benzyl (SABIO-RK)

Dictyostelium discoideum: fucosylgalactoside 3-alpha-galactosyltransferase (EC 2.4.1.37), agtA (Q54RP0). Source: Specificity of a soluble UDP-galactose: fucoside alpha1,3-galactosyltransferase that modifies the cytoplasmic glycoprotein Skp1 in Dictyostelium (PMID 15123660).
  - UDP-D-galactose + 1-Benzyl-alpha-L-fucoside => alpha-D-Galactosyl-1,3-alpha-L-fucosyl-1-benzyl + UDP; rate law Michaelis-Menten; pH 7.4, 22 °C; Vmax 5.833e-11 M s^-1, Km(1-Benzyl-alpha-L-fucoside) 0.0038 M, concentration(UDP-D-galactose) 1e-06 to 5e-06 M